strontium chloride
Mus musculus, Comparative Toxicogenomics Database, MeSH C025700

Effects on cell and tissue processes:
- strontium chloride promotes the reaction [perfluorodecanoic acid results in increased apoptotic process], in Oocytes (PMID 34358620)
- strontium chloride results in increased asexual reproduction, in Oocytes (PMID 34358620)
- perfluorodecanoic acid inhibits the reaction [strontium chloride results in increased female pronucleus assembly], in Oocytes (PMID 34358620)
- strontium chloride results in increased female pronucleus assembly, in Oocytes (PMID 34358620)
